Dienogest Drug Metabolism Pathway (SMP0145449)

Organism: Homo sapiens
Category: Metabolite Pathway / Metabolic

Description
Gadoversetamide is a drug that is not metabolized by the human body as determined by current research and biotransformer analysis. Gadoversetamide passes through the liver and is then excreted from the body mainly through the kidney.

Proteins
Solute carrier organic anion transporter family member 1B1 (SLCO1B1, Q9Y6L6)

Compounds and other labels in the diagram
Gadoversetamide; Liver

References
PMID 29126136, PMID 10358072, PMID 10601278, PMID 10644574